L-histidine degradation VI (MetaCyc pathway; reactions matched in BKMS-react)

- imidazolonepropionase (EC 3.5.2.7) [Homo sapiens AMDHD1; Mus musculus Amdhd1; Bacillus subtilis subsp. subtilis str. 168 hutI]: (S)-3-(5-oxo-4,5-dihydro-3H-imidazol-4-yl)propanoate + H2O = N-formimidoyl-L-glutamate + H+
   note: natural substrates
   ids: KEGG R02288; MetaCyc IMIDAZOLONEPROPIONASE-RXN; BRENDA BR19259
- histidine ammonia-lyase (EC 4.3.1.3) [Homo sapiens HAL; Mus musculus Hal; Bacillus subtilis subsp. subtilis str. 168 hutH]: L-histidine = urocanate + NH3
   note: natural substrates
   ids: KEGG R01168; MetaCyc HISTIDINE-AMMONIA-LYASE-RXN; SABIO-RK 11319,1406; BRENDA BR3425
- urocanate hydratase (EC 4.2.1.49) [Homo sapiens UROC1; Mus musculus Uroc1; Bacillus subtilis subsp. subtilis str. 168 hutU]: 3-(5-oxo-4,5-dihydro-3H-imidazol-4-yl)propanoate = urocanate + H2O
   note: multi-step reaction   covalent intermediate with NAD+; natural substrates, multi-step reaction
   ids: KEGG R02914; MetaCyc UROCANATE-HYDRATASE-RXN; BRENDA BR428
-  (EC SPONTANEOUS); spontaneous reaction (EC 0.0.0.0): H+ + H2O + 3-(5-oxo-4,5-dihydro-3H-imidazol-4-yl)propanoate = formyl-isoglutamine
   note: non-enzymatic; natural substrates
   ids: KEGG R04282; MetaCyc RXN-7587; BRENDA BR52887
-  (EC 1.14.13);  (EC 1.17.3); xanthine oxidase (EC 1.17.3.2) [Homo sapiens XDH; Mus musculus Xdh]: Hydantoin-5-propionate + Hydrogen peroxide <=> 4-Imidazolone-5-propanoate + Oxygen + H2O
   note: natural substrates
   ids: KEGG R00069; MetaCyc IMIDHYD-RXN
- no enzyme assigned: 4-imidazolone-5-propanoate + dioxygen + H2O + reduced two electron carrier = 4-oxoglutaramate + ammonium + formate + oxidized electron carrier
   note: The reaction has been described in |CITS: [13960897]|, but was presented in an unbalanced form, without specifying the exact nature of the "hydrogen acceptors" involved. The inclusion of molecular oxygen and water is speculative, and was performed in order to balance the reaction.; natural substrates, generic
   ids: MetaCyc RXN-7593
- no enzyme assigned; spontaneous reaction (EC 0.0.0.0): H2O + formyl-isoglutamine = isoglutamine + formate
   note: natural substrates
   ids: MetaCyc RXN-7592; BRENDA BR52886
-  (EC SPONTANEOUS); spontaneous reaction (EC 0.0.0.0): H2O + 4-oxoglutaramate = 2-oxoglutarate + NH3 + H+
   note: non-enzymatic hydrolysis; natural substrates
   ids: KEGG R00270; MetaCyc RXN-7594; BRENDA BR52884
Gene names in square brackets are Swiss-Prot proteins with that EC number.